Protein: Exoc8 (exocyst complex component 8)
Species: Rattus norvegicus
Database: PhosphoSitePlus regulatory sites
Protein type: Vesicle
UniProt: O54924

Modified sites with a known effect (8):
- S28 phosphorylation: RLYVKQLsQQSDGDR | domain Vps51 | function: molecular association, regulation | process: exocytosis, inhibited | protein binding: Sec5 (disrupted); EXOC8 (disrupted) | PMID 28325821
- S31 phosphorylation: VKQLSQQsDGDRDLQ | domain Vps51 | function: molecular association, regulation | process: exocytosis, inhibited | protein binding: Sec5 (disrupted); EXOC8 (disrupted) | PMID 28325821
- S92 phosphorylation: HLLTEQKsSLESIPL | domain Vps51 | function: molecular association, regulation | process: exocytosis, inhibited | protein binding: Sec5 (disrupted); EXOC8 (disrupted) | PMID 28325821
- S93 phosphorylation: LLTEQKSsLESIPLA | domain Vps51 | function: molecular association, regulation | process: exocytosis, inhibited | protein binding: Sec5 (disrupted); EXOC8 (disrupted) | PMID 28325821
- S276 phosphorylation: EETKRALsDKRRREQ | function: molecular association, regulation | process: exocytosis, inhibited | protein binding: Sec5 (disrupted); EXOC8 (disrupted) | PMID 28325821
- S366 phosphorylation: EDKPSPPsVKELRAK | domain Exo84_C | function: molecular association, regulation | process: exocytosis, inhibited | protein binding: Sec5 (disrupted); EXOC8 (disrupted) | PMID 28325821
- S505 phosphorylation: QVFDSKEsLSTAAEC | domain Exo84_C | function: molecular association, regulation | process: exocytosis, inhibited | protein binding: Sec5 (disrupted); EXOC8 (disrupted) | PMID 28325821
- S670 phosphorylation: TFIRQNAsFLYDTVL | function: molecular association, regulation | process: exocytosis, inhibited | protein binding: Sec5 (disrupted); EXOC8 (disrupted) | PMID 28325821
